1-O-(alk-1Z-enyl)-sn-glycero-3-phospho-(1'-sn-glycerol)
=======================================================

SwissLipids class SLM:000508801.
Abbreviation: LPG(P-)
Synonyms: Lysophosphatidylglycerol(P-)
Parent class: 1-O-(alk-1-enyl)-glycero-3-phosphoglycerol
Formula: C8H15O8PR
SMILES: [C@@H](CO/C=C\*)(COP(OC[C@H](CO)O)(=O)[O-])O
ChEBI: CHEBI:132528
Lipid structures in the class: 18